Organism: Homo sapiens

Ligands in cell-cell communication lists:
1. AMH (Anti-Muellerian hormone): listed by CellChatDB v2, CellPhoneDB (via LIANA), CellPhoneDB v5, Cellinker (via LIANA), LIANA consensus, OmniPath ligrecextra; AMH signalling; secreted signaling; Signaling by Muellerian-inhibiting factor; ligand-receptor; stimulation; PMID 22710174

Receptor: AMHR2+BMPR1B